Functions of the OTU family in T cells
Targeting the OTU family: a core therapeutic strategy for reshaping the immunosuppressive microenvironment and reversing drug resistance in HCC by coordinating the autophagy-ferroptosis balance. Pengcheng Zhao, et al. Cell Death Discov. 2026;12(NA). PMC13287590, F1

This schematic illustrates the molecular mechanisms within the tumor immune microenvironment. In CD8⁺ T cells (left), OTUB1 deubiquitinates and stabilizes TRAF6, enhancing K63-linked ubiquitination (K63-ub) signaling pathways that promote T cell activation. Conversely, in cancer cells (right), OTUB1 deubiquitinates and stabilizes PD-L1, increasing its surface expression. The interaction between PD-1 (on T cells) and PD-L1 (on cancer cells) transmits an inhibitory signal that suppresses T cell function. Inhibition of OTUB1 (center) reduces the stability of both TRAF6 and PD-L1, thereby potentiating CD8⁺ T cell activation and cytotoxic function against cancer cells

Text mining of the figure suggests these Homo sapiens genes: CD28, OTUB1, TRAF6, TNFAIP3, STAT3, DDX5, OTUD6B, CXCL11
